MIBiG BGC0000937: fosfazinomycin A, fosfazinomycin B

Organism: Streptomyces sp. WM6372 (NCBI taxon 1415555)
Biosynthetic class: other
Locus: KF386865.1, positions 9914-33560
Annotation: completeness partial, quality questionable.

Compounds
- fosfazinomycin A: C15H32N7O7P, 453.2101 Da; SMILES CC(C)[C@@H](C(=O)N[C@@H](CCCN=C(N)N)C(=O)NN(C)[P+](C(C(=O)OC)O)(O)[O-])N; bioactivity: antifungal; structure evidence: NMR; Mass spectrometry; database ids pubchem:101613178
- fosfazinomycin B: C10H23N6O6P, 354.1417 Da; SMILES CN(NC(=O)[C@H](CCCN=C(N)N)N)P(=O)(C(C(=O)OC)O)O; bioactivity: antifungal

Genes, in cluster order
- AGZ93896.1: asparagine synthetase. predicted role: biosynthetic, additional; domains GATase_7, Asn_synthase
- AGZ93897.1: methyltransferase type 11. predicted role: biosynthetic, additional; domain order oMT
- AGZ93898.1: PEP mutase. predicted role: biosynthetic; domains phosphonates, phosphonates-like, PEP_mutase
- AGZ93899.1: phosphonopyruvate decarboxylase. predicted role: biosynthetic; domains TPP_enzyme_C
- AGZ93900.1: metallophosphoesterase. predicted role: biosynthetic; domains Metallophos_2
- AGZ93901.1: methylcrotonyl-CoA carboxylase alpha subunit. predicted role: biosynthetic, additional
- AGZ93902.1: 2-ketoglutarate dependent dioxygenase. predicted role: biosynthetic, additional; domain order TauD
- AGZ93903.1: methyltransferase small
- AGZ93904.1: hypothetical protein
- AGZ93905.1: major facilitator superfamily MFS_1. predicted role: transport
- AGZ93906.1: thymidylate kinase-like protein
- AGZ93907.1: 3-carboxy-ciscis-muconate cycloisomerase. predicted role: biosynthetic, additional
- AGZ93908.1: hypothetical protein
- AGZ93909.1: glutamine synthetase family protein
- AGZ93910.1: amidase. predicted role: biosynthetic, additional
- AGZ93911.1: hypothetical protein
- AGZ93912.1: GCN5-related N-acetyltransferase
- AGZ93913.1: adenylosuccinate lyase. predicted role: biosynthetic, additional
- AGZ93914.1: transcriptional regulator. predicted role: regulatory

References: PMID 30206228, PMID 28070267, PMID 25621145, PMID 24376039, doi:10.1016/s0040-4039(00)81904-8, doi:10.1039/c3ob41574k, doi:10.1080/00021369.1983.10865911